# alpha-D-glucose aldose-ketose-isomerase
KEGG reaction R00878

Equation:
alpha-D-Glucose <=> D-Fructose

Compounds:
D-Fructose (C00095, C6H12O6)
alpha-D-Glucose (C00267, C6H12O6)

Substrate-product pairs:
D-Fructose / alpha-D-Glucose (RC00376)

Pathways:
Fructose and mannose metabolism (map00051)
Metabolic pathways (map01100)

Enzymes:
xylose isomerase (EC 5.3.1.5)

Orthologs:
xylose isomerase (xylA, K01805): Arabidopsis AT5G57655; E. coli xylA

Cross-references:
RHEA: 28549
